Reaction class: C1c-C2c:*-*:C1d+C8y+C8y-C2c+C8y+C8y; C1d-C2c:X-*:C1c+X+X-C2c+X+X
KEGG reaction class RC01173 (atom-type changes at the reaction centre, the different atoms and the matched atoms)

Substrate-product pairs:
- 1,1-Dichloro-2,2-bis(4-chlorophenyl)ethylene / DDT

Reactions:
- DDT <=> 1,1-Dichloro-2,2-bis(4-chlorophenyl)ethylene + Hydrochloric acid (R04522)

Pathways:
- Dioxin degradation (rn00621)
- Microbial metabolism in diverse environments (rn01120)

Orthologs:
- DDT-dehydrochlorinase [EC:4.5.1.1] (K22678)
